KIAA0232
Signalling relations curated in SPIKE. Organism: Homo sapiens.

- Interacts with: YWHAE (Y2H) [PMID 20936779]; YWHAZ (Y2H) [PMID 20936779]; SLC35F6 (Y2H) [PMID 16169070]